Organism: Drosophila melanogaster

Receptors in cell-cell communication lists:
- FMRFaR (FMRFamide receptor): listed by FlyPhoneDB, FlyPhoneDB2; other; high rank; annotation

Ligand: FMRFa
Protein name: FMRFamide-related peptides